Kinetic measurements of one enzymatic reaction
Marinobacter adhaerens: glucosylglycerol phosphorylase (configuration-retaining) (EC 2.4.1.359), gtfA (E4PMA5). Source: Exploring the sequence diversity in glycoside hydrolase family 13_18 reveals a novel glucosylglycerol phosphorylase (PMID 29470619).
  forward direction; rate law Michaelis-Menten; recombinant; 37 °C; concentration(2-O-(alpha-D-Glucopyranosyl)glycerol) 0 to 0.03 M, concentration(unknown compound) 0.004 mg/ml, Km(2-O-(alpha-D-Glucopyranosyl)glycerol) 0.0039 ± 0.0008 M, kcat/Km(2-O-(alpha-D-Glucopyranosyl)glycerol) 3590 M^-1 s^-1, concentration(Phosphate) 0.1 M, kcat 14 ± 0.9 s^-1
  forward direction; rate law Michaelis-Menten; recombinant; 37 °C; Km(Phosphate) 0.01 ± 0.0012 M, concentration(unknown compound) 0.004 mg/ml, kcat 14 ± 0.6 s^-1, concentration(2-O-(alpha-D-Glucopyranosyl)glycerol) 0.1 M, kcat/Km(Phosphate) 1400 M^-1 s^-1, concentration(Phosphate) 0 to 0.03 M
  reverse direction; rate law Michaelis-Menten; recombinant; 37 °C; kcat/Km(alpha-D-Glucose 1-phosphate) 1.44e+04 M^-1 s^-1, concentration(Glycerol) 0.1 M, kcat 36 ± 1.2 s^-1, Km(alpha-D-Glucose 1-phosphate) 0.0025 ± 0.0003 M, concentration(alpha-D-Glucose 1-phosphate) 0 to 0.03 M, concentration(unknown compound) 0.004 mg/ml
  reverse direction; rate law Michaelis-Menten; recombinant; 37 °C; concentration(alpha-D-Glucose 1-phosphate) 0.1 M, kcat 39 ± 2 s^-1, Km(Glycerol) 0.007 ± 0.001 M, kcat/Km(Glycerol) 5570 M^-1 s^-1, concentration(unknown compound) 0.004 mg/ml, concentration(Glycerol) 0 to 0.03 M

Reaction: Phosphate + 2-O-(alpha-D-Glucopyranosyl)glycerol <-> alpha-D-Glucose 1-phosphate + Glycerol (SABIO-RK)